Automatic matches of the figure's words to Homo sapiens gene names (unchecked): IL6, IL10, CCL1, BAX, BCL2, TGFB1, TGFB2, TGFB3

Caption: The mechanistic diagram indicates that ADMSCs-derived exosomal miR-19b promotes the activation of TGF-β signaling pathway by targeting CCL1, which inhibits the occurrence of inflammation and reduces the apoptosis of cells, thereby promoting the healing of skin wounds.
Paper: Human Adipose-Derived Mesenchymal Stem Cells-Derived Exosomal microRNA-19b Promotes the Healing of Skin Wounds Through Modulation of the CCL1/TGF-β Signaling Axis. Guoxiu Cao, et al. Clin Cosmet Investig Dermatol. 2020;13:957-971. PMC7751444, Figure 8
Pathway figure: Human Adipose-Derived Mesenchymal Stem Cells-Derived Exosomal microRNA-19b Promotes the Healing of Skin Wounds Through Modulation of the CCL1/TGFB Signaling Axis
